MNXR147217: phosphatidylcholine acylhydrolase

Reaction: Lecithin (MNXM1107699) + 2 H2O (WATER) = sn-glycerol 3-phosphocholine (MNXM1369256) + 2 Carboxylic acid (MNXM739620)
Not balanced or not checked.
Compounds:
- Lecithin (MNXM1107699; seedM:cpd11624), C10H18NO8P*2, charge 0, SMILES [*]C(=O)OCC(COP(=O)([O-])OCC[N+](C)(C)C)OC([*])=O
- H2O (WATER; mnx:WATER), H2O, charge 0, SMILES [H]O[H]
- sn-glycerol 3-phosphocholine (MNXM1369256; chebi:16870), C8H20NO6P, charge 0, SMILES C[N+](C)(C)CCOP(=O)([O-])OC[C@H](O)CO
- Carboxylic acid (MNXM739620; seedM:cpd00049), CHO2*, charge 0, SMILES [*]C(=O)O[H]
EC numbers: 3.1.1.5 (lysophospholipase)

The same reaction in each source database:
- ModelSEED rxn05962 (phosphatidylcholine acylhydrolase; 2-Lysophosphatidylcholine acylhydrolase; R01309): 2 H2O + Lecithin = 2 Carboxylic acid + 2 H+ + Glycerophosphocholine
